Reaction: NADP+ + 3-Hydroxypropanoyl-CoA <-> H+ + NADPH + 3-Oxopropionyl-CoA (SABIO-RK)